MNXR143219: Mannose inositol P 2 ceramide synthase ceramide 1 24C (yeast specific)

Reaction: 1 2 Diacylglycerol (yeast specific) + Mannose inositol P 2 ceramide ceramide 1 24C (yeast specific) = Mannose inositol phosphorylceramide ceramide 1 24C (yeast specific) + Phosphatidyl 1D myo inositol (yeast specific)
Not balanced or not checked.

The same reaction in each source database:
- BiGG MIP2CS124_SC (Mannose inositol P 2 ceramide synthase ceramide 1 24C (yeast specific)): 0.01 1 2 Diacylglycerol  yeast specific C3540H6644O500 + 0.01 Mannose  inositol P 2 ceramide  ceramide 1  24C   yeast specific C6000H11500N100O2400P200 = 0.01 Mannose inositol phosphorylceramide  ceramide 1  24C   yeast specific C5400H10500N100O1600P100 + 0.01 Phosphatidyl 1D myo inositol  yeast specific C4140H7644O1300P100
